Procaine benzylpenicillin Drug Metabolism (SMP0130661, PW132329)

Organism: Homo sapiens
Category: Metabolite Pathway / Metabolic

Summary:
Procaine benzylpenicillin is a drug that is not metabolized by the human body as determined by current research and biotransformer analysis. Procaine benzylpenicillin passes through the liver and is then excreted from the body mainly through the kidney.

Proteins:
Solute carrier organic anion transporter family member 1B1 (SLCO1B1, Q9Y6L6)

Compounds and other labels in the diagram:
Liver; Procaine

References:
PMID 29126136, PMID 10358072, PMID 10601278, PMID 10644574